Category: Cytosolic iron-sulfur assembly components
Organism: Homo sapiens
Source: HGNC, mainclass

Members (9):
- CIAO1, CIAO2A, CIAO2B, CIAO3, CIAPIN1, MMS19, NDOR1, NUBP1, NUBP2